Reaction catalysed:
- hydroxymalonate + (E)-sinapoyl-CoA = (E)-sinapoyltartronate + CoA
Rhea reactions: hydroxymalonate + (E)-sinapoyl-CoA = (E)-sinapoyltartronate + CoA (RHEA:10952)

This is EC 2.3.1.106, tartronate O-hydroxycinnamoyltransferase.
Other names: hydroxycinnamoyl-coenzyme-A:tartronate hydroxycinnamoyltransferase; tartronate sinapoyltransferase
Class: Transferases (EC 2.-.-.-) > Acyltransferases (EC 2.3.-.-) > Transferring groups other than amino-acyl groups (EC 2.3.1.-)
Comments:
- 4-Coumaroyl-CoA (4-hydroxycinnamoyl-CoA), caffeoyl-CoA (3,4-dihydroxycinnamoyl-CoA) and feruloyl-CoA (4-hydroxy-3-methoxycinnamoyl-CoA) can also act as donors for the enzyme from the mung bean (Vigna radiata).
